MNXR173670: R09252

Reaction: cyclohexa-1,5-diene-1-carbonyl-CoA = cyclohex-1-ene-1-carbonyl-CoA
Not balanced or not checked.

The same reaction in each source database:
- ModelSEED rxn16112 (R09252): 2 H+ + Cyclohexa-1,5-dienecarbonyl-CoA = Cyclohex-1-ene-1-carboxyl-CoA
